MNXR130655: carboxypeptidase A2

Reaction: Carbobenzoxy-Gly-Gly (MNXM162825) + L-tryptophan (MNXM741553) = Carbobenzoxy-Gly-Gly-Trp (MNXM167380) + H2O (WATER)
Not balanced or not checked.
EC numbers: 3.4.17.15 (carboxypeptidase A2)

The same reaction in each source database:
- SABIO-RK 11622: H2O + Carbobenzoxy-Gly-Gly-Trp = Tryptophan + Carbobenzoxy-Gly-Gly
